D-arginine degradation (MetaCyc pathway; reactions matched in BKMS-react)

1. D-arginine + acceptor = iminoarginine + reduced acceptor
   enzyme: D-arginine dehydrogenase (EC 1.4.99.6); no enzyme assigned
   note: natural substrates, generic
   ids: MetaCyc RXN-15849; BRENDA BR51345
2. L-arginine + H2O + NADP+ = 5-guanidino-2-oxopentanoate + NH3 + NADPH + H+
   enzyme: L-arginine dehydrogenase (EC 1.4.1.25)
   note: natural substrates
   ids: MetaCyc RXN-11194; BRENDA BR51925
3. L-arginine + H2O + NAD+ = 5-guanidino-2-oxopentanoate + NH3 + NADH + H+
   enzyme: L-arginine dehydrogenase (EC 1.4.1.25)
   note: natural substrates
   ids: MetaCyc RXN-11194_WOP; BRENDA BR51925_WOP
4. iminoarginine + H2O = 5-guanidino-2-oxopentanoate + NH3
   enzyme:  (EC SPONTANEOUS); D-arginine dehydrogenase (EC 1.4.99.6)
   note: natural substrates
   ids: MetaCyc RXN-15850; BRENDA BR51346
Gene names in square brackets are Swiss-Prot proteins with that EC number.